Pathway figure: Impact of Rubella Virus Infection on a Secondary Inflammatory Response in Polarized Human Macrophages
Paper: The Impact of Rubella Virus Infection on a Secondary Inflammatory Response in Polarized Human Macrophages. Erik Schilling, et al. Front Immunol. 2021;12:772595. PMC8716696, F4
Candidate Homo sapiens genes, from OCR of the figure and alias matching: TIRAP, MYD88, IRF3, TYK2, JAK1, STAT2, STAT1

Caption: Interaction of LPS- and virus-induced signalling pathways. Modified according to Randall et al. (). Following uptake and replication of RV double stranded RNA (dsRNA) is generated. Recognition of dsRNA by cytosolic receptors MDA5 (melanoma differentiation-associated protein 5) and RIG-1 (retinoic acid-inducible gene I) results in activation of TRIF, followed by activation of TANK-binding kinase 1 (TBK1), an enzyme that catalyses the phosphorylation of IRF-3 (interferon regulatory factor 3). Phosphorylated IRF-3 then forms dimers, which translocate to the nucleus and activate transcription of type I interferon genes (, ). Type I IFN production can be amplified by a positive feedback loop (). Secreted IFNs bind and activate the type I IFN receptor IFNAR (interferon-alpha/beta IFN-receptor) leading to Stat1 (signal transducer and activator of transcription) and Stat2 phosphorylation via JAK protein kinase JAK1 and Tyk2. After dimerization Stat1 and Stat2 together with IRF9 forms the transcription factor complex ISGF3 (interferon-stimulated gene factor 3) which by binding to ISRE (IFN-stimulated response elements) induces expression of IFN-inducible genes (ISGs) (, ). Double stranded RV RNA can also enter endocytotic compartments where it is potentially recognized by TLR3. Upon ligand recognition TLR3 can recruit TRIF (TIR-domain-containing adapter-inducing interferon-β) and TRAM (TRIF- related adaptor molecule) () which signal for IRF3 activation and IFN-β production. IRF3 becomes phosphorylated by TBK1 or IKK1 (IκB kinase 1) (, , ). After binding of LPS to the TLR4 complex, signalling occurs via two pathways: the MyD88 (myeloid differentiation factor 88) -TIRAP (TIR domain containing adaptor protein) and the TRAM-TRIF pathway (). The MyD88-TIRAP pathway which is mainly but not entirely responsible for induction of pro-inflammatory cytokines involves activation of NFκB and AP1 and MAPKs such as extracellular signal-regulated kinase (ERK) and c-Jun N-terminal kinase (JNK) () while TRAM and TRIF after internalization of the LPS-TLR4 complex signal to TBK1 for IRF3 activation and primary IFN production ().
